Regulon: CadR-PbrR regulon
Species: Mesorhizobium loti MAFF303099
Database: RegPrecise 3
Biological process: Lead resistance; Cadmium resistance
Effector: Lead ion, (Pb2+); Cadmium, ion (Cd2+)
Regulator family: MerR
Regulator locus tag: mlr2476
Regulog: CadR-PbrR - Rhizobiales
Regulator type: Transcription factor
Regulation mode: activator
Size: 1 genes in 1 operons
Method: comparative genomics reconstruction; positions are relative to the first gene's start codon

Regulated operons:
- cadA. Site: AAGCTCTAGTGACTAGAGCAA at -97 (score 6.1). Genes: cadA (mll2475): Lead, cadmium, zinc and mercury transporting ATPase (EC 3.6.3.3).
